Complex: High-throughput cluster 286
Organism: Saccharomyces cerevisiae S288C
Source: YHTP2008, clusters from affinity purification and mass spectrometry

Subunits:
- YER140W
- YOR154W